iAM_Pv461: Histidine metabolism
Organism: Plasmodium vivax Sal-1
2 reactions and 3 genes.
The model file names no subsystems; reactions are grouped by the subsystem or pathway that their identifiers have in BiGG, VMH, KEGG or MetaCyc, so a group may be only a fragment of its pathway.

reaction | equation | compartment | EC | gene rule | PMID
Phosphoribosylpyrophosphate synthetase | ATP + Alpha-D-Ribose 5-phosphate <=> AMP + H+ + 5-Phospho-alpha-D-ribose 1-diphosphate | cytosol | 2.7.6.1 | PVX_116490 or PVX_116620 | -
Allantoate amidinohydrolase  reversible | Allantoate + H2O <=> (-)-Ureidoglycolate + Urea | cytosol | 3.5.3.4 | PVX_118465 | -

Genes: PVX_116490, PVX_116620, PVX_118465